SynGO synapse annotation of Gabrr1
Organism: Mus musculus
Type: Gene Ontology causal activity model
Rationale: Comparing GABA responses in rod bipolar cells of WT and GABRR1 ko. GABA delivered focally onto the axon terminals of rod bipolar cells (Control) and in the presence of antagonists to GABAA receptors (Bicuculline) or both GABAC and GABAA receptors (TPMPA & Bicuculline). 19/01/2021 Dnyanada: Exogenous application of antagonist against GABAC and GABAA receptors in GABRR1 KO completely abrogates GABA current. As the paper doesn't further elucidates on the mechanism of this effect, the term "modulation of chemical synaptic transmission" was used.. Experimental description: All procedures using animals were approved by the Institutional Animal Care and Use Committees at each institution. The expanded ES cell clone was injected into C57BL/6J blastocysts at the Transgenic Facility at the University of Wisconsin. Three male chimeric founders transmitted the GABAC
Gene products: Gabrr1

Annotated activities:
1. activity of Gabrr1 [PMID 12019334]
   part of: modulation of chemical synaptic transmission (occurs in glutamatergic synapse (part of retina)) [PMID 12019334]